Causal activity model. Organism: Saccharomyces cerevisiae S288C.

1. activity of NCW2 [PMID 33945065]
   is causally upstream of or within step 2 (chitin localization) [PMID 33945065]
2. chitin localization
   occurs in: cellular bud scar [PMID 33945065]

Gene products: NCW2

Model: enabled by NCW2 Scer